A biochemical reaction

Equation
4-Hydroxy-3-polyprenylbenzoate + 2 Reduced [2Fe-2S] ferredoxin + Oxygen + 2 H+ <=> 3,4-Dihydroxy-5-polyprenylbenzoate + 2 Oxidized [2Fe-2S] ferredoxin + H2O

Compounds
* H2O (C00001, H2O)
* Oxygen (C00007, O2)
* H+ (C00080, H)
* 4-Hydroxy-3-polyprenylbenzoate (C05848, C12H14O3(C5H8)n)
* 3,4-Dihydroxy-5-polyprenylbenzoate (C17554, C12H14O4(C5H8)n)
* Reduced [2Fe-2S] ferredoxin (C22150)
* Oxidized [2Fe-2S] ferredoxin (C22151)

Substrate-product pairs
* 4-Hydroxy-3-polyprenylbenzoate / 3,4-Dihydroxy-5-polyprenylbenzoate (RC00046)

Pathways
* Ubiquinone and other terpenoid-quinone biosynthesis (map00130)
* Metabolic pathways (map01100)
* Biosynthesis of secondary metabolites (map01110)
* Biosynthesis of cofactors (map01240)

Modules
* Ubiquinone biosynthesis, eukaryotes, 4-hydroxybenzoate + polyprenyl-PP => ubiquinone (M00128)

This reaction is 4-hydroxy-3-all-trans-polyprenylbenzoate,ferredoxin:oxygen oxidoreductase (5-hydroxylating).
KEGG reaction R08770

Enzymes
* 4-hydroxy-3-polyprenylbenzoate 5-hydroxylase (EC 1.14.15.45)
* (EC 1.14.13.-)

Orthologs
* 4-hydroxy-3-polyprenylbenzoate 5-hydroxylase / 2-methoxy-6-polyprenylphenol 4-hydroxylase (COQ6, K06126): human COQ6; budding yeast COQ6; Arabidopsis AT3G24200

Comment
* general reaction (see R06865, n=5-9)

References
* Ozeir M et al. Coenzyme Q biosynthesis: Coq6 is required for the C5-hydroxylation reaction and substrate analogs rescue Coq6 deficiency. Chem Biol 18:1134-42 (2011) PMID:21944752
* Ismail A et al. Coenzyme Q Biosynthesis: Evidence for a Substrate Access Channel in the FAD-Dependent Monooxygenase Coq6. PLoS Comput Biol 12:e1004690 (2016) PMID:26808124
* Meganathan R. Ubiquinone biosynthesis in microorganisms. FEMS Microbiol Lett 203:131-9 (2001) PMID:11583838
